Rab10 (RAB10, member RAS oncogene family)
Mus musculus, PhosphoSitePlus regulatory sites

Protein type: G protein; G protein, monomeric; G protein, monomeric, Rab
UniProt: P61027

Modified sites with a known effect (1):
- T73 phosphorylation: AGQERFHtITTSYYR | domain Ras | function: intracellular localization | process: autophagy, induced; apoptosis, induced; cell motility, induced; autophagy, inhibited; signaling pathway regulation | PMID 32853409; 37269951; 37454104
